Tolazoline
Homo sapiens, Comparative Toxicogenomics Database, MeSH D014043

Interactions in context:
- Tolazoline inhibits the reaction [SLC22A2 protein results in increased uptake of 4-(4-dimethylaminostyryl)-1-methylpyridinium] (PMID 21599003)

Effects on cell and tissue processes:
- Tolazoline results in decreased regulation of blood pressure, in Pulmonary Artery (PMID 1521438)
- Tolazoline results in increased vasodilation, in Lung, Blood Vessels (PMID 1521438)
